Lck-interacting transmembrane adapter 1
KEGG ortholog K26522
Symbol: LIME1

Genes in model organisms
* Homo sapiens (human): LIME1
